ent-3beta-hydroxycassa-12,15-dien-2-one (cpd35454) in ModelSEED biochemistry

formula C20H30O2, charge 0, mass 302.456; SMILES C=CC1=CC[C@@H]2[C@H](CC[C@@H]3C(C)(C)[C@H](O)C(=O)C[C@@]23C)[C@@H]1C; InChIKey RKUSAVLJYNJIBF-NOZYNBGTSA-N

Synonyms: (3alpha,5beta,8alpha,9beta,10alpha,14beta)-13-ethenyl-3-hydroxy-14-methylpodocarp-12-en-2-one

MetaCyc CPD-20325; ChEBI 138970

Formed in:
- 3 O2 + ent-Cassa-12,15-diene + 3 Reduced flavin <=> 4 H2O + 3 H+ + 3 Flavin + ent-3beta-hydroxycassa-12,15-dien-2-one (rxn42637, EC 1.14.14.69)
- O2 + Reduced flavin + ent-cassa-12,15-dien-2-one <=> H2O + H+ + Flavin + ent-3beta-hydroxycassa-12,15-dien-2-one (rxn44580)
- O2 + Reduced flavin + 2alpha-hydroxy-ent-cassadiene <=> 2 H2O + H+ + Flavin + ent-3beta-hydroxycassa-12,15-dien-2-one (rxn44684)
- 3 O2 + ent-Cassa-12,15-diene + 3 reduced [NADPH--hemoprotein reductase] <=> 4 H2O + 3 H+ + ent-3beta-hydroxycassa-12,15-dien-2-one + 3 oxidized [NADPH--hemoprotein reductase] (rxn53905)
- O2 + ent-cassa-12,15-dien-2-one + reduced [NADPH--hemoprotein reductase] <=> H2O + H+ + ent-3beta-hydroxycassa-12,15-dien-2-one + oxidized [NADPH--hemoprotein reductase] (rxn53908)
- O2 + 2alpha-hydroxy-ent-cassadiene + reduced [NADPH--hemoprotein reductase] <=> 2 H2O + H+ + ent-3beta-hydroxycassa-12,15-dien-2-one + oxidized [NADPH--hemoprotein reductase] (rxn53910)
Consumed in:
- O2 + Reduced flavin + ent-3beta-hydroxycassa-12,15-dien-2-one <=> H2O + H+ + Flavin + (2alpha,3alpha,14alpha)-2,3-dihydroxy-14-methyl-13-vinylpodocarp-12-en-11-one (rxn46939)